MNXR107459: R02354

Reaction: NADH + H(+) + estrone + O2 = 2-hydroxyestrone + NAD(+) + H2O
Mass and charge balanced.
Compounds:
- NADH (MNXM10; chebi:57945), C21H27N7O14P2, charge -2, SMILES NC(=O)C1=CN([C@@H]2O[C@H](COP(=O)([O-])OP(=O)([O-])OC[C@H]3O[C@@H](N4C=NC5=C4N=CN=C5N)[C@H](O)[C@@H]3O)[C@@H](O)[C@H]2O)C=CC1
- H(+) (MNXM1; mnx:PROTON), H, charge 1, SMILES [H+]
- estrone (MNXM734122; chebi:17263), C18H22O2, charge 0, SMILES C[C@]12CC[C@@H]3C4=C(C=C(O)C=C4)CC[C@H]3[C@@H]1CCC2=O
- O2 (MNXM735438; chebi:15379), O2, charge 0, SMILES O=O
- 2-hydroxyestrone (MNXM735147; chebi:1156), C18H22O3, charge 0, SMILES C[C@]12CC[C@@H]3C4=C(C=C(O)C(O)=C4)CC[C@H]3[C@@H]1CCC2=O
- NAD(+) (MNXM8; chebi:57540), C21H26N7O14P2, charge -1, SMILES NC(=O)C1=CC=C[N+]([C@@H]2O[C@H](COP(=O)([O-])OP(=O)([O-])OC[C@H]3O[C@@H](N4C=NC5=C4N=CN=C5N)[C@H](O)[C@@H]3O)[C@@H](O)[C@H]2O)=C1
- H2O (WATER; mnx:WATER), H2O, charge 0, SMILES [H]O[H]
EC numbers: 1.14.14.1 (unspecific monooxygenase)

The same reaction in each source database:
- KEGG R02354: Estrone + H+ + Oxygen + NADH <=> 2-Hydroxyestrone + NAD+ + H2O
- ModelSEED rxn01694 (R02354): NADH + O2 + H+ + Estrone = H2O + NAD + 2-Hydroxyestrone
